Reaction: NAD+ + Sorbitol <-> NADH + H+ + D-Fructose (SABIO-RK)

Oryctolagus cuniculus: L-iditol 2-dehydrogenase (EC 1.1.1.14). Source: Effects of elevated glucose concentrations on the metabolism of the aortic wall (PMID 4640951).
  - NAD+ + Sorbitol => H+ + NADH + D-Fructose; tissue aorta; pH 9.6, 30 °C; concentration(NAD+) 0.003 M, Km(Sorbitol) 0.0007 M
  - NAD+ + Sorbitol => D-Fructose + NADH + H+; tissue aorta; pH 9.6, 30 °C; Km(NAD+) 4e-05 M, concentration(Sorbitol) 0.01 M
  - H+ + NADH + D-Fructose => NAD+ + Sorbitol; tissue aorta; pH 6.2, 30 °C; Km(D-Fructose) 0.083 M, concentration(NADH) 0.0004 M
  - NADH + H+ + D-Fructose => NAD+ + Sorbitol; tissue aorta; pH 6.2, 30 °C; concentration(D-Fructose) 0.0005 M, Km(NADH) 0.0001 M
Ovis aries: L-iditol 2-dehydrogenase (EC 1.1.1.14), SORD (P07846). Source: Reversible inhibition of sheep liver sorbitol dehydrogenase by thiol compounds (PMID 8898899).
  - Sorbitol + NAD+ => NADH + H+ + D-Fructose; tissue liver; inhibited by Ethanethiol; rate law Competitive inhibition; pH 9.9, 23.5 °C; concentration(NAD+) 0.00047 M, concentration(Sorbitol) 0.001 to 0.02 M, Ki(Ethanethiol) 0.002 M
  - NAD+ + Sorbitol => NADH + D-Fructose + H+; tissue liver; inhibited by Propane-1-thiol; rate law Competitive inhibition; pH 9.9, 23.5 °C; Ki(Propane-1-thiol) 0.00037 M, concentration(Sorbitol) 0.001 to 0.02 M, concentration(NAD+) 0.00047 M
  - Sorbitol + NAD+ => D-Fructose + NADH + H+; tissue liver; inhibited by Propane-2-thiol; rate law Competitive inhibition; pH 9.9, 23.5 °C; Ki(Propane-2-thiol) 0.0036 M, concentration(NAD+) 0.00047 M, concentration(Sorbitol) 0.001 to 0.02 M
  - Sorbitol + NAD+ => H+ + NADH + D-Fructose; tissue liver; inhibited by 1,4-Butanedithiol; rate law Competitive inhibition; pH 9.9, 23.5 °C; concentration(NAD+) 0.00047 M, concentration(Sorbitol) 0.001 to 0.02 M, Ki(1,4-Butanedithiol) 6.8e-06 M
  - Sorbitol + NAD+ => H+ + NADH + D-Fructose; tissue liver; inhibited by 1,4-Butanedithiol; rate law Competitive inhibition; pH 7.4, 23.5 °C; concentration(NAD+) 0.00047 M, concentration(Sorbitol) 0.001 to 0.02 M, Ki(1,4-Butanedithiol) 0.00048 M
  - Sorbitol + NAD+ => H+ + D-Fructose + NADH; tissue liver; inhibited by Dithioerythritol; rate law Competitive inhibition; pH 7.4, 23.5 °C; concentration(NAD+) 0.00047 M, concentration(Sorbitol) 0.001 to 0.02 M, Ki(Dithioerythritol) 0.00035 M
  - NAD+ + Sorbitol => NADH + H+ + D-Fructose; tissue liver; inhibited by Dithioerythritol; rate law Competitive inhibition; pH 9.9, 23.5 °C; concentration(NAD+) 0.00047 M, Ki(Dithioerythritol) 1.8e-05 M, concentration(Sorbitol) 0.001 to 0.02 M
  - NAD+ + Sorbitol => H+ + D-Fructose + NADH; tissue liver; inhibited by Thioglycolate; rate law Competitive inhibition; pH 7.4, 23.5 °C; concentration(Sorbitol) 0.001 to 0.02 M, Ki(Thioglycolate) 0.59 M, concentration(NAD+) 0.00047 M
  - Sorbitol + NAD+ => H+ + NADH + D-Fructose; tissue liver; inhibited by Thioglycolate; rate law Competitive inhibition; pH 9.9, 23.5 °C; concentration(Sorbitol) 0.001 to 0.02 M, Ki(Thioglycolate) 0.03 M, concentration(NAD+) 0.00047 M
  - Sorbitol + NAD+ => D-Fructose + NADH + H+; tissue liver; inhibited by 3-Mercaptopropionate; rate law Competitive inhibition; pH 9.9, 23.5 °C; Ki(3-Mercaptopropionate) 0.023 M, concentration(NAD+) 0.00047 M, concentration(Sorbitol) 0.001 to 0.02 M
  - Sorbitol + NAD+ => NADH + D-Fructose + H+; tissue liver; inhibited by 3-Mercaptopropionate; rate law Competitive inhibition; pH 7.4, 23.5 °C; concentration(Sorbitol) 0.001 to 0.02 M, Ki(3-Mercaptopropionate) 0.391 M, concentration(NAD+) 0.00047 M
  - NAD+ + Sorbitol => NADH + D-Fructose + H+; tissue liver; inhibited by Benzylthiol; rate law Competitive inhibition; pH 9.9, 23.5 °C; Ki(Benzylthiol) 3e-07 M, concentration(NAD+) 0.00047 M, concentration(Sorbitol) 0.001 to 0.02 M
  - NAD+ + Sorbitol => D-Fructose + H+ + NADH; tissue liver; inhibited by Benzylthiol; rate law Competitive inhibition; pH 7.4, 23.5 °C; Ki(Benzylthiol) 6.3e-06 M, concentration(NAD+) 0.00047 M, concentration(Sorbitol) 0.001 to 0.02 M
  - NAD+ + Sorbitol => H+ + NADH + D-Fructose; tissue liver; inhibited by 2-Ethylbenzenethiol; rate law Competitive inhibition; pH 7.4, 23.5 °C; Ki(2-Ethylbenzenethiol) 1.2e-05 M, concentration(Sorbitol) 0.001 to 0.02 M, concentration(NAD+) 0.00047 M
  - NAD+ + Sorbitol => NADH + D-Fructose + H+; tissue liver; inhibited by 2-Ethylbenzenethiol; rate law Competitive inhibition; pH 9.9, 23.5 °C; Ki(2-Ethylbenzenethiol) 3e-07 M, concentration(NAD+) 0.00047 M, concentration(Sorbitol) 0.001 to 0.02 M
  - Sorbitol + NAD+ => D-Fructose + NADH + H+; tissue liver; inhibited by 2-Mercaptopyridine; rate law Competitive inhibition; pH 9.9, 23.5 °C; concentration(Sorbitol) 0.001 to 0.02 M, Ki(2-Mercaptopyridine) 0.00013 M, concentration(NAD+) 0.00047 M
  - NAD+ + Sorbitol => NADH + H+ + D-Fructose; tissue liver; inhibited by 2-Mercaptopyridine; rate law Competitive inhibition; pH 7.4, 23.5 °C; concentration(Sorbitol) 0.001 to 0.02 M, concentration(NAD+) 0.00047 M, Ki(2-Mercaptopyridine) 0.00028 M
  - Sorbitol + NAD+ => D-Fructose + H+ + NADH; tissue liver; inhibited by Pyrithione; rate law Competitive inhibition; pH 7.4, 23.5 °C; concentration(NAD+) 0.00047 M, concentration(Sorbitol) 0.001 to 0.02 M, Ki(Pyrithione) 0.00064 M
  - Sorbitol + NAD+ => NADH + D-Fructose + H+; tissue liver; inhibited by Pyrithione; rate law Competitive inhibition; pH 9.9, 23.5 °C; concentration(NAD+) 0.00047 M, Ki(Pyrithione) 0.00042 M, concentration(Sorbitol) 0.001 to 0.02 M
  - NAD+ + Sorbitol => NADH + H+ + D-Fructose; tissue liver; inhibited by 2-Thioimidazole; rate law Competitive inhibition; pH 9.9, 23.5 °C; Ki(2-Thioimidazole) 0.013 M, concentration(Sorbitol) 0.001 to 0.02 M, concentration(NAD+) 0.00047 M
  - Sorbitol + NAD+ => D-Fructose + NADH + H+; tissue liver; inhibited by Methimazole; rate law Competitive inhibition; pH 7.4, 23.5 °C; Ki(Methimazole) 0.105 M, concentration(NAD+) 0.00047 M, concentration(Sorbitol) 0.001 to 0.02 M
  - Sorbitol + NAD+ => H+ + NADH + D-Fructose; tissue liver; inhibited by Methimazole; rate law Competitive inhibition; pH 9.9, 23.5 °C; concentration(Sorbitol) 0.001 to 0.02 M, concentration(NAD+) 0.00047 M, Ki(Methimazole) 0.021 M
  - NAD+ + Sorbitol => D-Fructose + H+ + NADH; tissue liver; inhibited by 2-Thiopyrimidine; rate law Competitive inhibition; pH 7.4, 23.5 °C; Ki(2-Thiopyrimidine) 0.0019 M, concentration(NAD+) 0.00047 M, concentration(Sorbitol) 0.001 to 0.02 M
  - NAD+ + Sorbitol => NADH + D-Fructose + H+; tissue liver; inhibited by 2-Thiopyrimidine; rate law Competitive inhibition; pH 9.9, 23.5 °C; concentration(Sorbitol) 0.001 to 0.02 M, concentration(NAD+) 0.00047 M, Ki(2-Thiopyrimidine) 0.0014 M
  - Sorbitol + NAD+ => D-Fructose + NADH + H+; tissue liver; inhibited by 5-Mercaptomethyluracil; rate law Competitive inhibition; pH 9.9, 23.5 °C; concentration(NAD+) 0.00047 M, Ki(5-Mercaptomethyluracil) 0.0053 M, concentration(Sorbitol) 0.001 to 0.02 M
  - Sorbitol + NAD+ => NADH + H+ + D-Fructose; tissue liver; inhibited by Coenzyme A; rate law Competitive inhibition; pH 9.9, 23.5 °C; Ki(Coenzyme A) 0.00085 M, concentration(Sorbitol) 0.001 to 0.02 M, concentration(NAD+) 0.00047 M
  - NAD+ + Sorbitol => H+ + D-Fructose + NADH; tissue liver; inhibited by 6-Mercaptoguanosine; rate law Mixed inhibition; pH 7.4, 23.5 °C; concentration(Sorbitol) 0.001 to 0.02 M, Ki(6-Mercaptoguanosine) 1.5e-05 M, concentration(NAD+) 0.00047 M, Ki(6-Mercaptoguanosine) 1e-05 M
  - Sorbitol + NAD+ => D-Fructose + H+ + NADH; tissue liver; inhibited by 6-Mercaptoguanosine; rate law Mixed inhibition; pH 9.9, 23.5 °C; concentration(NAD+) 0.00047 M, Ki(6-Mercaptoguanosine) 0.0008 M, Ki(6-Mercaptoguanosine) 0.0007 M, concentration(Sorbitol) 0.001 to 0.02 M
  - NAD+ + Sorbitol => NADH + D-Fructose + H+; tissue liver; inhibited by Thioinosine; rate law Mixed inhibition; pH 7.4, 23.5 °C; concentration(NAD+) 0.00047 M, Ki(Thioinosine) 0.00046 M, concentration(Sorbitol) 0.001 to 0.02 M, Ki(Thioinosine) 0.000375 M
  - NAD+ + Sorbitol => H+ + NADH + D-Fructose; tissue liver; inhibited by Thioinosine; rate law Mixed inhibition; pH 9.9, 23.5 °C; Ki(Thioinosine) 0.0011 M, concentration(NAD+) 0.00047 M, concentration(Sorbitol) 0.001 to 0.02 M, Ki(Thioinosine) 0.0022 M
  - NAD+ + Sorbitol => D-Fructose + NADH + H+; tissue liver; inhibited by Thioacetamide; rate law Mixed inhibition; pH 7.4, 23.5 °C; Ki(Thioacetamide) 0.036 M, concentration(Sorbitol) 0.001 to 0.02 M, Ki(Thioacetamide) 0.088 M, concentration(NAD+) 0.00047 M
  - Sorbitol + NAD+ => NADH + H+ + D-Fructose; tissue liver; inhibited by Thioacetamide; rate law Mixed inhibition; pH 9.9, 23.5 °C; Ki(Thioacetamide) 0.045 M, concentration(NAD+) 0.00047 M, Ki(Thioacetamide) 0.042 M, concentration(Sorbitol) 0.001 to 0.02 M
  - Sorbitol + NAD+ => H+ + D-Fructose + NADH; tissue liver; inhibited by Purine; rate law Competitive inhibition; pH 9.9, 23.5 °C; concentration(NAD+) 0.00047 M, Ki(Purine) 0.0075 M, concentration(Sorbitol) 0.001 to 0.02 M
  - Sorbitol + NAD+ => D-Fructose + H+ + NADH; tissue liver; inhibited by Adenosine; rate law Competitive inhibition; pH 9.9, 23.5 °C; concentration(NAD+) 0.00047 M, concentration(Sorbitol) 0.001 to 0.02 M, Ki(Adenosine) 0.0043 M
  - Sorbitol + NAD+ => H+ + D-Fructose + NADH; tissue liver; inhibited by 1,4-Butanedithiol, DL-2-Bromo-3-(5-imidazolyl)propionic acid; rate law Competitive inhibition; pH 7.4, 23.5 °C; concentration(NAD+) 4.7e-05 to 0.00047 M, Ki(1,4-Butanedithiol) 0.0025 M, concentration(Sorbitol) 0.001 to 0.02 M, concentration(DL-2-Bromo-3-(5-imidazolyl)propionic acid) 0.0025 to 0.05 M, Ki(1,4-Butanedithiol) 0.00023 M, concentration(unknown compound) 1e-06 to 1.5e-06 M
  - Sorbitol + NAD+ => NADH + H+ + D-Fructose; tissue liver; inhibited by DL-2-Bromo-3-(5-imidazolyl)propionic acid, 1,4-Dithiothreitol; rate law Competitive inhibition; pH 7.4, 23.5 °C; Ki(1,4-Dithiothreitol) 6.5e-06 M, Ki(1,4-Dithiothreitol) 0.0037 M, concentration(NAD+) 4.7e-05 to 0.00047 M, concentration(unknown compound) 1e-06 to 1.5e-06 M, concentration(Sorbitol) 0.001 to 0.02 M, concentration(DL-2-Bromo-3-(5-imidazolyl)propionic acid) 0.0025 to 0.05 M
  - NAD+ + Sorbitol => D-Fructose + NADH + H+; tissue liver; inhibited by DL-2-Bromo-3-(5-imidazolyl)propionic acid, Dithioerythritol; rate law Competitive inhibition; pH 7.4, 23.5 °C; concentration(Sorbitol) 0.001 to 0.02 M, Ki(Dithioerythritol) 1.6e-06 M, Ki(Dithioerythritol) 0.26 M, concentration(DL-2-Bromo-3-(5-imidazolyl)propionic acid) 0.0025 to 0.05 M, concentration(unknown compound) 1e-06 to 1.5e-06 M, concentration(NAD+) 4.7e-05 to 0.00047 M
  - NAD+ + Sorbitol => NADH + D-Fructose + H+; tissue liver; inhibited by DL-2-Bromo-3-(5-imidazolyl)propionic acid, 1-Thiosorbitol; rate law Competitive inhibition; pH 7.4, 23.5 °C; concentration(NAD+) 4.7e-05 to 0.00047 M, concentration(unknown compound) 1e-06 to 1.5e-06 M, concentration(Sorbitol) 0.001 to 0.02 M, Ki(1-Thiosorbitol) 0.000251 M, concentration(DL-2-Bromo-3-(5-imidazolyl)propionic acid) 0.0025 to 0.05 M, Ki(1-Thiosorbitol) 0.065 M
  - NAD+ + Sorbitol => NADH + H+ + D-Fructose; tissue liver; inhibited by DL-2-Bromo-3-(5-imidazolyl)propionic acid, Benzylthiol; rate law Competitive inhibition; pH 7.4, 23.5 °C; Ki(Benzylthiol) 0.00086 M, concentration(unknown compound) 1e-06 to 1.5e-06 M, concentration(NAD+) 4.7e-05 to 0.00047 M, concentration(DL-2-Bromo-3-(5-imidazolyl)propionic acid) 0.0025 to 0.05 M, Ki(Benzylthiol) 8.8e-06 M, concentration(Sorbitol) 0.001 to 0.02 M
  - Sorbitol + NAD+ => D-Fructose + H+ + NADH; tissue liver; inhibited by 2-Ethylbenzenethiol, DL-2-Bromo-3-(5-imidazolyl)propionic acid; rate law Competitive inhibition; pH 7.4, 23.5 °C; concentration(DL-2-Bromo-3-(5-imidazolyl)propionic acid) 0.0025 to 0.05 M, concentration(Sorbitol) 0.001 to 0.02 M, Ki(2-Ethylbenzenethiol) 8.5e-06 M, concentration(NAD+) 4.7e-05 to 0.00047 M, Ki(2-Ethylbenzenethiol) 0.0017 M, concentration(unknown compound) 1e-06 to 1.5e-06 M
  - NAD+ + Sorbitol => H+ + NADH + D-Fructose; tissue liver; inhibited by Sodium benzenethiolate, DL-2-Bromo-3-(5-imidazolyl)propionic acid; rate law Competitive inhibition; pH 7.4, 23.5 °C; concentration(unknown compound) 1e-06 to 1.5e-06 M, concentration(Sorbitol) 0.001 to 0.02 M, Ki(Sodium benzenethiolate) 0.0029 M, concentration(DL-2-Bromo-3-(5-imidazolyl)propionic acid) 0.0025 to 0.05 M, concentration(NAD+) 4.7e-05 to 0.00047 M